A lipid-related gene of Mus musculus (LIPID MAPS Proteome Database).

EC Number: 2.7.1.107
Catalytic Activity: ATP + 1,2-diacyl-sn-glycerol = ADP + 1,2- diacyl-sn-glycerol 3-phosphate.
Function: Highly selective for arachidonate-containing species of diacylglycerol (DAG). May terminate signals transmitted through arachidonoyl-DAG or may contribute to the synthesis of phospholipids with defined fatty acid composition (By similarity). {ECO:0000250}.
Similarity: Belongs to the eukaryotic diacylglycerol kinase family. {ECO:0000305}.
Similarity: Contains 1 DAGKc domain. {ECO:0000255 PROSITE- ProRule:PRU00783}.
Similarity: Contains 2 phorbol-ester/DAG-type zinc fingers. {ECO:0000255 PROSITE-ProRule:PRU00226}.
Subcellular Location: Membrane {ECO:0000305}; Multi-pass membrane protein {ECO:0000305}. Cytoplasm {ECO:0000250}. Membrane {ECO:0000250}.
Tissue Specificity: Expressed in platelets. {ECO:0000269 PubMed:23542698}.
KEGG pathways: Glycerolipid metabolism; Glycerophospholipid metabolism; Metabolic pathways; Phosphatidylinositol signaling system
GO function: ATP binding (IEA); diacylglycerol kinase activity (IEA); metal ion binding (IEA); NAD+ kinase activity (IEA)
GO process: intracellular signal transduction (IEA); protein kinase C-activating G-protein coupled receptor signaling pathway (IEA)
GO component: cytoplasm (IEA); integral component of membrane (IEA)
Domains: ATP-NAD kinase-like domain; Diacylglycerol kinase, accessory domain; Diacylglycerol kinase, catalytic domain; Protein kinase C-like, phorbol ester/diacylglycerol-binding domain

Name of this entry: Dgke, diacylglycerol kinase, epsilon (Mus musculus).